Pathway figure: Biosynthesis and Biological Significances of LacdiNAc Group on N- and O-Glycans in Human Cancer Cells
Paper: Biosynthesis and Biological Significances of LacdiNAc Group on N- and O-Glycans in Human Cancer Cells. Kiyoko Hirano, et al. Biomolecules. 2022 Feb;12(2):195. PMC8961560, F1

Caption: Biosynthetic pathway of N- (Asn-linked) and O- (Ser/Thr-linked) glycans with the LacdiNAc group in mammalian cells. The β4GalNAcT3 and β4GalNAcT4 can transfer GalNAc from UDP-GalNAc to the non-reducing terminal GlcNAc residue of both N- and O-glycans in a β-1,4-linkage to produce the LacdiNAc group. In some cases, this disaccharide receives sialylation, sulfation, and/or fucosylation.
